Type: peptide

Targets:
- GAL1 receptor [GALR1] (agonist, selective; pKi 6.9; human; PMID 23600864)
- GAL2 receptor [GALR2] (agonist, selective; pKi 7.7; human; PMID 23600864)
- GAL3 receptor [GALR3] (agonist, selective; pKi 7.0; human; PMID 23600864)

Ligand: J18 (galanin analogue)